MNXR202450: reaction in the MetaNetX namespace

Reaction: reduced [NADPH--hemoprotein reductase] (MNXM1090405) + 2-hydroxymethyl-3-pentylphenol (MNXM1379426) + O2 (MNXM735438) = oxidized [NADPH--hemoprotein reductase] (MNXM1090406) + (8S)-annullatin E (MNXM1379427) + H2O (WATER)
Not balanced or not checked.
Compounds:
- reduced [NADPH--hemoprotein reductase] (MNXM1090405; rheaG:11964)
- 2-hydroxymethyl-3-pentylphenol (MNXM1379426; chebi:195220), C12H18O2, charge 0, SMILES CCCCCC1=CC=CC(O)=C1CO
- O2 (MNXM735438; chebi:15379), O2, charge 0, SMILES O=O
- oxidized [NADPH--hemoprotein reductase] (MNXM1090406; rheaG:11965)
- (8S)-annullatin E (MNXM1379427; chebi:195221), C12H18O3, charge 0, SMILES CCCC[C@H](O)C1=CC=CC(O)=C1CO
- H2O (WATER; mnx:WATER), H2O, charge 0, SMILES [H]O[H]

The same reaction in each source database:
- Rhea 76419: 2-hydroxymethyl-3-pentylphenol + reduced [NADPH--hemoprotein reductase] + O2 = (8S)-annullatin E + oxidized [NADPH--hemoprotein reductase] + H2O + H(+)
